Curated chemical-gene interactions, Comparative Toxicogenomics Database
Organism: Bos taurus

The compound results in increased expression of mRNA:
- FGF1, FGF2, FGFR2 (PMID 14991729)

The compound results in decreased expression of mRNA:
- FLT1, KDR (PMID 14991729)

The compound results in decreased expression of mRNA alternative form:
- VEGFA (PMID 14991729)

The compound results in decreased expression of protein:
- VEGFA (PMID 14991729)

Compound: Cloprostenol (MeSH D003008)
